Reaction: PMF [side 1] + Met L ala L [side 1] = PMF [side 2] + Met L ala L [side 2]
Mass and charge balanced. Transport between compartments.

The same reaction in each source database:
- ModelSEED: H+ [outside] + met-L-ala-L [outside] = H+ [inside] + met-L-ala-L [inside]

Names: met-L-ala-L transport via proton symport

Source identifiers: ModelSEED rxn12544
MetaNetX MNXR137066
